MNXR181271: alcohol dehydrogenase [NAD(P)+]

Reaction: NADH (MNXM10) + (R)-(+)-citronellal (MNXM5387) = (R)-alpha-terpineol (MNXM734482) + NAD(+) (MNXM8)
Not balanced or not checked.
Compounds:
- NADH (MNXM10; chebi:57945), C21H27N7O14P2, charge -2, SMILES NC(=O)C1=CN([C@@H]2O[C@H](COP(=O)([O-])OP(=O)([O-])OC[C@H]3O[C@@H](N4C=NC5=C4N=CN=C5N)[C@H](O)[C@@H]3O)[C@@H](O)[C@H]2O)C=CC1
- (R)-(+)-citronellal (MNXM5387; chebi:299), C10H18O, charge 0, SMILES CC(C)=CCC[C@@H](C)CC=O
- (R)-alpha-terpineol (MNXM734482; chebi:300), C10H18O, charge 0, SMILES CC1=CC[C@H](C(C)(C)O)CC1
- NAD(+) (MNXM8; chebi:57540), C21H26N7O14P2, charge -1, SMILES NC(=O)C1=CC=C[N+]([C@@H]2O[C@H](COP(=O)([O-])OP(=O)([O-])OC[C@H]3O[C@@H](N4C=NC5=C4N=CN=C5N)[C@H](O)[C@@H]3O)[C@@H](O)[C@H]2O)=C1
EC numbers: 1.1.1.71 (alcohol dehydrogenase [NAD(P)(+)])

The same reaction in each source database:
- ModelSEED rxn35936 (alcohol dehydrogenase [NAD(P)+]; ALCOHOL-DEHYDROGENASE-NADP+-RXN.c.metaexp.CPD-12885_CPD-14023_NAD_NADH; alcohol dehydrogenase [NAD(P)]; alcohol:NAD(P)+ oxidoreductase; aldehyde reductase (NADPH/NADH); retinal reductase): NAD + H+ + (R)-(+)-alpha-Terpineol = NADH + (R)-(+)-Citronellal
